One subsystem of iCN718, a genome-scale metabolic model of Acinetobacter baumannii AYE: 1 reaction.

1. N-Acetyl-D-glucosamine transport via PEP:Pyr PTS
   N-Acetyl-D-glucosamine [extracellular space] + Phosphoenolpyruvate [cytosol] → N-Acetyl-D-glucosamine 6-phosphate [cytosol] + Pyruvate [cytosol]

Subsystem: NAGA transport